# solute carrier family 4 (anion exchanger), member 1
KEGG ortholog K06573
Symbol: SLC4A1, AE1, CD233

Pathways
* Collecting duct acid secretion (map04966)

Diseases
* Hereditary spherocytosis (H00230)
* Hereditary stomatocytosis (H00232)
* Malaria (H00361)
* Distal renal tubular acidosis (H00428)
* Southeast Asian ovalocytosis (H01720)
* Cryohydrocytosis (H02002)
* Renal tubular acidosis (H02310)

Functional classification
* KEGG Orthology (KO) > Brite Hierarchies > Protein families: signaling and cellular processes > Transporters
* KEGG Orthology (KO) > Brite Hierarchies > Protein families: signaling and cellular processes > Exosome
* KEGG Orthology (KO) > Brite Hierarchies > Protein families: signaling and cellular processes > CD molecules
* Transporters > Solute carrier family (SLC) > SLC4: Bicarbonate transporter
* Exosome > Exosomal proteins > Exosomal proteins of other body fluids (saliva and urine)
* CD molecules > Proteins

Genes in model organisms
* Homo sapiens (human): SLC4A1
* Mus musculus (house mouse): Slc4a1
* Rattus norvegicus (rat): Slc4a1
* Danio rerio (zebrafish): slc4a1a

Cross-references
* GO: 0005452
* TC: 2.A.31.1.1

References
* Tanner MJ et al. The complete amino acid sequence of the human erythrocyte membrane anion-transport protein deduced from the cDNA sequence. Biochem J 256:703-12 (1988) PMID:3223947
* Alper SL. Molecular physiology of SLC4 anion exchangers. Exp Physiol 91:153-61 (2006) doi:10.1113/expphysiol.2005.031765
